Regulon: NtrC regulon
Organism: Pseudoalteromonas haloplanktis TAC125
Source: RegPrecise 3
Regulator type: Transcription factor
Regulation mode: activator (repressor)
Size: 5 genes in 3 operons
Method: comparative genomics reconstruction; positions are relative to the first gene's start codon
Biological process: Nitrogen assimilation
Effector: Phosphorylated NtrB, signal histidine kinase
Regulator family: Fis
Regulator locus tag: PSHAa0163
Regulog: NtrC - Alteromonadales

Regulated operons:
Operon glnK-amtB
  Site: CGCACCTAATTGGTGCG at -139 (score 5.7)
  glnK (PSHAa2258): Nitrogen regulatory protein P-II
  amtB (PSHAa2257): Ammonium transporter
Operon glnA
  Site: CGCACCATAATGGTGCG at -150 (score 5.7)
  glnA (PSHAa0166): Glutamine synthetase type I (EC 6.3.1.2)
Operon ntrB-ntrC
  Site: CGCACTAAAATGGTGCA at -20 (score 5.6)
  ntrB (PSHAa0164): Nitrogen regulation protein NR(II) (EC 2.7.3.-)
  ntrC (PSHAa0163): Nitrogen regulation protein NR(I), Fis family
